Drug group: Paliperidone
KEGG drug group DG00907

[Class]
  Neuropsychiatric agent
  DG01478  Dopamine antagonist
  DG01474  Dopamine D2-receptor antagonist
  DG03005  Serotonin-dopamine antagonist (SDA)
  DG03200  Antipsychotic agent
  DG03064  Atypical antipsychotic

[Members]
  D05339  Paliperidone (JAN/USP/INN)  <JP/US>
  D05340  Paliperidone palmitate (JAN/USAN)  <JP/US>

[Comment]
  ATC code: N05AX13
